MAPKs, TGF-beta and TNFA dependent pathways involved in GFNs toxicity
Toxicity of graphene-family nanoparticles: a general review of the origins and mechanisms. Lingling Ou, et al. Part Fibre Toxicol. 2016;13:57. PMC5088662, Fig. 4

Schematic diagram of MAPKs, TGF-beta and TNF-α dependent pathways involved in GFNs toxicity. ROS was the main factors activating the MAPKs and TGF-beta signaling pathways to lead to the activation of Bim and Bax, triggering the cascade of caspases and JNK pathway. The activation of caspase 3 and RIP1 resulted in apoptosis and necrosis finally

Possible Homo sapiens genes, matched automatically to the figure's text: TNF, SMAD7, SMAD4, SMAD2, SMAD3, BAX
